Pathway figure: Proposed efomycins (1–3) and elaiophylins (4–7) PKS assembly lines
Paper: Efomycins K and L From a Termite-Associated Streptomyces sp. M56 and Their Putative Biosynthetic Origin. Jonathan L. Klassen, et al. Front Microbiol. 2019;10:1739. PMC6691879, FIGURE 3

Caption: Proposed efomycins (1–3) and elaiophylins (4–7) PKS assembly lines. Domain composition and specificity of the ela BGCs; the dimerization mechanism was adapted from . Pathway (A) biosynthetic assembly line proposes an inactive ElaA-DH and ElaB-KR domains (colored in red). Pathway (B) biosynthetic assembly line proposes a trans-acting ElaA-DH and an inactive ElaB-KR domain (colored in red).
